YWHAQ: pathway-derived functional interactions
Reactome functional interaction network. Organism: Homo sapiens.

- YWHAQ acts on [activation, same complex, shared input] LNPEP, MAP2K1, MAP2K2.
- YWHAQ acts on [activation] CRTC2, SLC2A4, VAMP2.
- YWHAQ acts on and is acted on by [activation, same complex, shared input] KSR1.
- YWHAQ acts on and is acted on by [activation] MAPK1, MAPK3.
- YWHAQ inhibits (-) [inhibition, same complex, shared input] TSC2.
- YWHAQ inhibits (-) [inhibition] PPP2CB, PPP2R5A, PPP2R5B, PPP2R5D, PPP2R5E.
- YWHAQ inhibits (-) and is acted on by [activation, inhibition, same complex, same reaction, shared input] RAF1.
- YWHAQ inhibits (-) and is acted on by [activation, inhibition] PPP2CA, PPP2R2A, PPP2R2B.
- YWHAQ is acted on by [activation, same complex, same reaction, shared input] BRAF.
- YWHAQ is acted on by [activation, same reaction] AKT1.
- YWHAQ is acted on by [activation] CSNK1A1, CSNK1D, CSNK1E, CSNK1G1, CSNK1G2, CSNK1G3, HRAS, KRAS, NRAS, PIN1, PPP2R1A, PRKCA, RAN, XPO1.
- YWHAQ is acted on by [catalysis] PPP3CC, PPP3R1.
- YWHAQ is acted on by [expression control] NR3C1.
- YWHAQ is functionally linked, without direction, to [same complex, same reaction, shared input] DDIT4.
- YWHAQ is functionally linked, without direction, to [same complex, shared input] AKT1S1, BAD, CABIN1, CALM3, CAMK4, CBY1, CDC25B, CDC25C, CDKN1B, CTNNB1, DEPTOR, FOXO1, FOXO3, FOXO4, ITGA6, ITGB4, MLST8, MST1, MST1R, MTOR, NFATC1, NFATC2, NFATC3, RPTOR, SIK1, SIK3, SNCA, TBC1D1.
- YWHAQ is functionally linked, without direction, to [same complex] TSC1.
- YWHAQ is functionally linked, without direction, to [same reaction] AKT2, AKT3.
- YWHAQ is functionally linked, without direction, to [shared input] KPNA1, MEF2D, SFN, YWHAB, YWHAE, YWHAG, YWHAH, YWHAZ.
- YWHAQ is inhibited by (-) [inhibition, same complex, shared input] TBC1D4.